MNXR196015: reaction in the MetaNetX namespace

Reaction: 6-Deoxocathasterone (MNXM1371646) = (22S,24R)-22-hydroxy-5alpha-ergostan-3-one (MNXM730419)
Not balanced or not checked.
Compounds:
- 6-Deoxocathasterone (MNXM1371646; keggC:C15798), C28H50O2, charge 0, SMILES CC(C)[C@H](C)C[C@H](O)[C@@H](C)[C@H]1CCC2[C@@H]3CC[C@H]4C[C@@H](O)CC[C@]4(C)[C@H]3CC[C@@]21C
- (22S,24R)-22-hydroxy-5alpha-ergostan-3-one (MNXM730419; chebi:59411), C28H48O2, charge 0, SMILES CC(C)[C@H](C)C[C@H](O)[C@@H](C)[C@H]1CC[C@H]2[C@@H]3CC[C@H]4CC(=O)CC[C@]4(C)[C@H]3CC[C@]12C

The same reaction in each source database:
- KEGG R07472: 22alpha-Hydroxy-5alpha-campestan-3-one <=> 6-Deoxocathasterone
